Pathway: L-leucine biosynthesis
Organism: Solanum pennellii (Tomato) (Lycopersicon pennellii)

Class: Amino-acid biosynthesis

Sub-pathway: L-leucine from 3-methyl-2-oxobutanoate
Step 1 of 4: 2-isopropylmalate synthase A, gene IPMSA, UniProt O04973, EC 2.3.3.13
  3-methyl-2-oxobutanoate + acetyl-CoA + H2O = (2S)-2-isopropylmalate + CoA + H(+) [RHEA:21524]
  Cofactors: a divalent metal cation
  Function: Catalyzes the condensation of the acetyl group of acetyl-CoA with 3-methyl-2-oxobutanoate (2-oxoisovalerate) to form 3-carboxy-3-hydroxy-4-methylpentanoate (2-isopropylmalate).
Step 1 of 4: 2-isopropylmalate synthase B, gene IPMSB, UniProt O04974, EC 2.3.3.13
  3-methyl-2-oxobutanoate + acetyl-CoA + H2O = (2S)-2-isopropylmalate + CoA + H(+) [RHEA:21524]
  Cofactors: a divalent metal cation
  Function: Catalyzes the condensation of the acetyl group of acetyl-CoA with 3-methyl-2-oxobutanoate (2-oxoisovalerate) to form 3-carboxy-3-hydroxy-4-methylpentanoate (2-isopropylmalate).
